Phospholipid metabolism in Synechococcus sp. (strain JA-2-3B'a(2-13)) (Cyanobacteria bacterium Yellowstone B-Prime)

Class: Lipid metabolism

Member: Phosphate acyltransferase, gene plsX (CYB_2341), UniProt Q2JJA1, EC 2.3.1.274
  a fatty acyl-[ACP] + phosphate = an acyl phosphate + holo-[ACP] [RHEA:42292]
  Location: Cytoplasm
  Function: Catalyzes the reversible formation of acyl-phosphate (acyl-PO(4)) from acyl-[acyl-carrier-protein] (acyl-ACP). This enzyme utilizes acyl-ACP as fatty acyl donor, but not acyl-CoA.
  Evidence for the pathway: by sequence model
Member: Glycerol-3-phosphate acyltransferase, gene plsY (CYB_0321), UniProt Q2JPG8, EC 2.3.1.275
  an acyl phosphate + sn-glycerol 3-phosphate = a 1-acyl-sn-glycero-3-phosphate + phosphate [RHEA:34075]
  Location: Cell inner membrane; Multi-pass membrane protein
  Evidence for the pathway: by sequence model
